phosphoserine phosphatase RsbU/P
KEGG ortholog K07315
Symbol: rsbU_P
EC: 3.1.3.3

## Functional classification
  KEGG Orthology (KO) > Brite Hierarchies > Protein families: genetic information processing > Transcription machinery
  Enzymes > 3. Hydrolases > 3.1  Acting on ester bonds > 3.1.3  Phosphoric-monoester hydrolases > 3.1.3.3  phosphoserine phosphatase
  Transcription machinery > Prokaryotic type > Bacterial type > Other transcription-related factors > RNA polymerase-associated proteins

## Genes in model organisms
  Bacillus subtilis subsp. subtilis 168: rsbU, rsbP
  Pseudomonas aeruginosa PAO1: PA2798
  Synechocystis sp. PCC 6803: ICFG, slr2031

## Cross-references
  COG: COG2208
  GO: 0036424

## References
  Yang X et al. Opposing pairs of serine protein kinases and phosphatases transmit signals of environmental stress to activate a bacterial transcription factor. Genes Dev 10:2265-75 (1996) PMID:8824586
